# PA3898 regulon

Organism: Pseudomonas aeruginosa PAO1
Source: Abasy Atlas

Activated targets (2):
- PA5159, multidrug resistance protein: strong evidence
- PA5160, drug efflux transporter: strong evidence

Repressed targets (3):
- mexB (PA0426), resistance-nodulation-cell division (RND) multidrug efflux transporter MexB: strong evidence
- oprM (PA0427), multidrug ABC transporter: strong evidence
- mexA (PA0425), resistance-nodulation-cell division (RND) multidrug efflux membrane fusion protein MexA: strong evidence

Regulator gene: transcriptional regulator
